RHEA:85007: hydrogen sulfide + 2 O2 = sulfate + H(+)

Left side:
- hydrogen sulfide [hydrosulfide]: CHEBI:29919; formula HS, charge -1; SMILES [SH-]
- 2 x O2 [dioxygen]: CHEBI:15379; formula O2, charge 0; SMILES O=O
Right side:
- sulfate: CHEBI:16189; formula O4S, charge -2; SMILES O=S(=O)([O-])[O-]
- H(+) [hydron]: CHEBI:15378; formula H, charge 1; SMILES [H+]
Reaction SMILES (left to right): [H][S-].O=O.O=O>>O=S(=O)([O-])[O-].[H+]
Status: approved, chemically balanced.

Enzymes curated in Swiss-Prot (30 proteins, 29 organisms):
- Homo sapiens (Human): SOD1, Superoxide dismutase [Cu-Zn] (P00441; physiological direction left-to-right; experimental; PMID:36630448)
- Saccharomyces cerevisiae (strain ATCC 204508 / S288c) (Baker's yeast): SOD1, Superoxide dismutase [Cu-Zn] (P00445; physiological direction left-to-right; experimental; PMID:36630448)
- Bos grunniens (Wild yak) (Bos mutus grunniens): SOD1, Superoxide dismutase [Cu-Zn] (Q52RN5; physiological direction left-to-right; by similarity)
- Bos taurus (Bovine): SOD1, Superoxide dismutase [Cu-Zn] (P00442; physiological direction left-to-right; by similarity)
- Callithrix jacchus (White-tufted-ear marmoset) (Simia Jacchus): SOD1, Superoxide dismutase [Cu-Zn] (Q8HXP8; physiological direction left-to-right; by similarity)
- Camelus dromedarius (Dromedary) (Arabian camel): SOD1, Superoxide dismutase [Cu-Zn] (H6BDU4; physiological direction left-to-right; by similarity)
- Canis lupus familiaris (Dog) (Canis familiaris): SOD1, Superoxide dismutase [Cu-Zn] (Q8WNN6; physiological direction left-to-right; by similarity)
- Capra hircus (Goat): SOD1, Superoxide dismutase [Cu-Zn] (Q5FB29; physiological direction left-to-right; by similarity)
- Cavia porcellus (Guinea pig): SOD1, Superoxide dismutase [Cu-Zn] (P33431; physiological direction left-to-right; by similarity)
- Cervus elaphus (Red deer): SOD1, Superoxide dismutase [Cu-Zn] (O46412; physiological direction left-to-right; by similarity)
- Danio rerio (Zebrafish) (Brachydanio rerio): sod1, Superoxide dismutase [Cu-Zn] (O73872; physiological direction left-to-right; by similarity)
- Equus caballus (Horse): SOD1, Superoxide dismutase [Cu-Zn] (P00443; physiological direction left-to-right; by similarity)
- Gallus gallus (Chicken): SOD1, Superoxide dismutase [Cu-Zn] (P80566; physiological direction left-to-right; by similarity)
- Hylobates lar (Lar gibbon) (White-handed gibbon): SOD1, Superoxide dismutase [Cu-Zn] (Q8HXQ3; physiological direction left-to-right; by similarity)
- Macaca fascicularis (Crab-eating macaque) (Cynomolgus monkey): SOD1, Superoxide dismutase [Cu-Zn] (Q8HXQ1; physiological direction left-to-right; by similarity)
- Macaca fuscata fuscata (Japanese macaque): SOD1, Superoxide dismutase [Cu-Zn] (Q8HXQ2; physiological direction left-to-right; by similarity)
- Macaca mulatta (Rhesus macaque): SOD1, Superoxide dismutase [Cu-Zn] (Q8HXQ0; physiological direction left-to-right; by similarity)
- Mus musculus (Mouse): Sod1, Superoxide dismutase [Cu-Zn] (P08228; physiological direction left-to-right; by similarity)
- Oryctolagus cuniculus (Rabbit): SOD1, Superoxide dismutase [Cu-Zn] (P09212; physiological direction left-to-right; by similarity)
- Ovis aries (Sheep): SOD1, Superoxide dismutase [Cu-Zn] (P09670; physiological direction left-to-right; by similarity)
- Pan troglodytes (Chimpanzee): SOD1, Superoxide dismutase [Cu-Zn] (P60052; physiological direction left-to-right; by similarity)
- Pongo pygmaeus (Bornean orangutan): SOD1, Superoxide dismutase [Cu-Zn] (Q8HXQ4; physiological direction left-to-right; by similarity)
- Rattus norvegicus (Rat): Sod1, Superoxide dismutase [Cu-Zn] (P07632; physiological direction left-to-right; by similarity)
- Sapajus apella (Brown-capped capuchin) (Cebus apella): SOD1, Superoxide dismutase [Cu-Zn] (Q8HXP9; physiological direction left-to-right; by similarity)
- Schizosaccharomyces pombe (strain 972 / ATCC 24843) (Fission yeast): sod1, Superoxide dismutase [Cu-Zn] (P28758; physiological direction left-to-right; by similarity)
- Sus scrofa (Pig): SOD1, Superoxide dismutase [Cu-Zn] (P04178; physiological direction left-to-right; by similarity)
- Verticillium dahliae (strain VdLs.17 / ATCC MYA-4575 / FGSC 10137) (Verticillium wilt): SOD1, Superoxide dismutase [Cu-Zn] (G2WYE8; physiological direction left-to-right; by similarity)
- Xenopus laevis (African clawed frog): sod1-a, Superoxide dismutase [Cu-Zn] A (P13926; physiological direction left-to-right; by similarity); sod1-b, Superoxide dismutase [Cu-Zn] B (P15107; physiological direction left-to-right; by similarity)
- Xenopus tropicalis (Western clawed frog) (Silurana tropicalis): sod1, Superoxide dismutase [Cu-Zn] (Q0IIW3; physiological direction left-to-right; by similarity)

Literature: PMID:36630448
